Text mining of the figure suggests these Homo sapiens genes: NCOA4, SLC7A11, BID, KEAP1, BAX, BCL2, GPX4, DPP4, RAB7A, ACSL4, BNIP3

Caption: Intersecting pathways of apoptosis, autophagy, ferroptosis and oxidative stress. This figure illustrates the intricate crosstalk between apoptosis, autophagy, ferroptosis and oxidative stress, with a focus on key molecular players and regulatory mechanisms. Apoptosis–Ferroptosis Interaction: p53 serves as a central regulator, promoting ferroptosis by inhibiting SLC7A11 and GSH synthesis, while also suppressing ferroptosis through interaction with DPP4. ACSL4 links lipid metabolism to both pathways by modulating fatty acyl‐CoA levels and oxidative stress. Inhibitors of GPX4, such as RSL3, can induce overlapping apoptotic and ferroptotic features, including cytochrome c release and caspase activation, while BID and caspase‐2 connect mitochondrial apoptosis to ferroptotic regulation. Autophagy–Ferroptosis Interaction: Autophagy enhances ferroptosis through selective processes such as ferritinophagy (iron release via NCOA4), lipophagy (degradation of lipid droplets), clockophagy (ARNTL degradation), mitophagy (ROS regulation via BNIP3/NIX) and CMA that degrades GPX4. Beclin‐1 and the p62–KEAP1–NRF2 axis act as key regulators, linking autophagy machinery to redox balance and ferroptosis sensitivity. Autophagy–Apoptosis Interaction: Beclin‐1 functions as a key mediator between autophagy and apoptosis, being cleaved by caspases and inhibited by Bcl‐2/BCL‐XL. AMPK promotes apoptosis by suppressing Bcl‐2, while p53 regulates both apoptosis (via pro‐apoptotic genes) and autophagy (through PTEN–AKT–mTORC1 signalling)
Paper: Oxidative Stress‐Related Programmed Cell Death in Male Infertility: Focussing on Ferroptosis. Nafiseh Sanei‐Ataabadi, et al. J Cell Mol Med. 2026 May;30(10). PMC13239397, F5
Pathway figure: Intersecting pathways of apoptosis, autophagy, ferroptosis and oxidative stress
